LexA regulon
Bacillus pumilus SAFR-032, RegPrecise 3

Biological process: SOS response
Effector: DNA damage
Regulator family: LexA
Regulator locus tag: BPUM_1686
Regulog: LexA - Bacillales
Regulator type: Transcription factor
Regulation mode: repressor
Size: 36 genes in 19 operons
Method: comparative genomics reconstruction; positions are relative to the first gene's start codon

Regulated operons:
- yqjW. Site: CAGAACATACGTTCTA at -29 (score 4.9). Genes: yqjW (BPUM_2102): DNA polymerase IV (EC 2.7.7.7).
- ypuD. Site: AAGAACGCATATTCGT at -169 (score 4). Genes: ypuD (BPUM_2062): Hypothetical protein.
- yneB-ynzC-tkt-yneE-yneF. Sites: ACAAACATAGGTTCGA at -431 (score 5.1); AGAAACGTTTGTTCGT at -401 (score 4.4); ACGAACACACATTCTA at -362 (score 4). Genes: yneB (BPUM_1688): Site-specific recombinase, DNA invertase; ynzC (BPUM_1689): Hypothetical protein; tkt (BPUM_1690): Transketolase (EC 2.2.1.1); yneE (BPUM_1691): Hypothetical protein; yneF (BPUM_1692): Hypothetical protein.
- yhjD. Site: AAGAACGTGTGTTCTA at -34 (score 4.5). Genes: yhjD (BPUM_0989): Hypothetical protein.
- xkdA. Site: TAGAACATACGTTTGT at -30 (score 5.2). Genes: xkdA (BPUM_1157): Phage-like element PBSX protein xkdA.
- uvrC. Site: TAAAACAAATGTTCGT at -62 (score 5.2). Genes: uvrC (BPUM_2506): Excinuclease ABC subunit C.
- uvrB-uvrA. Site: CCGAACTTTAGTTCGT at -82 (score 4.9). Genes: uvrB (BPUM_3148): Excinuclease ABC subunit B; uvrA (BPUM_3147): Excinuclease ABC subunit A.
- sda. Site: CAGAACGATTGTTCTT at -145 (score 4.4). Genes: sda (BPUM_2304): Sporulation inhibitor sda.
- recA. Site: TCGAATATGTGTTCGT at -88 (score 5.2). Genes: recA (BPUM_1598): Recombination protein A.
- parE-parC. Site: TAGAACATTTGTTCTG at -246 (score 4.8). Genes: parE (BPUM_1709): Topoisomerase IV subunit B (EC 5.99.1.-); parC (BPUM_1710): Topoisomerase IV subunit A (EC 5.99.1.-).
- lexA. Sites: TAGAATGTGTGTTCGT at -142 (score 4.6); ACGAACAAACGTTTCT at -103 (score 4.4); TCGAACCTATGTTTGT at -73 (score 5.1). Genes: lexA (BPUM_1686): SOS-response transcriptional repressor.
- hupA. Sites: AGGAATATTCGTTCGC at -277 (score 4.4); ACGAATAAGGATTCTT at -241 (score 3.9). Genes: hupA (BPUM_2010): DNA-binding protein HU 1.
- dnaE-ytsJ. Site: AAGAACATTTGTTTCT at -73 (score 4.5). Genes: dnaE (BPUM_2566): DNA polymerase III alpha subunit (EC 2.7.7.7); ytsJ (BPUM_2565): NADP-dependent malic enzyme (EC 1.1.1.40).
- BH1502. Sites: CAGAACAAACGTTCCT at -75 (score 4.4); AAGAACGTTTGTTCGA at -46 (score 4.8). Genes: BH1502 (BPUM_2882): Hypothetical protein.
- ytrH-ytrI. Site: AGAAACAAATGTTCTT at -80 (score 4.7). Genes: ytrH (BPUM_2567): Sporulation membrane protein; ytrI (BPUM_2568): Sporulation membrane protein.
- pcrA-ligA-yerH. Site: TAGAACATAAGTTCGA at -32 (score 5.2). Genes: pcrA (BPUM_0625): ATP-dependent DNA helicase; ligA (BPUM_0626): NAD-dependent DNA ligase; yerH (BPUM_0627): Putative lipoprotein.
- yhaO-yhaN-yhaM-yhaL. Site: TAGAACGTGCATTCGC at -71 (score 3.8). Genes: yhaO (BPUM_0934): DNA repair exonuclease family protein YhaO; yhaN (BPUM_0935): DNA double-strand break repair rad50 ATPase; yhaM (BPUM_0936): 3'-5' exoribonuclease yhaM (EC 3.1.-.-); yhaL (BPUM_0937): Conserved hypothetical protein.
- addB-addA-sbcD-sbcC-yisB. Site: TCGAAGAGAGGTTCGT at -115 (score 4.2). Genes: addB (BPUM_0993): ATP-dependent deoxyribonuclease (subunit B); addA (BPUM_0994): ATP-dependent deoxyribonuclease (subunit A); sbcD (BPUM_0995): DNA repair exonuclease subunit D; sbcC (BPUM_0996): DNA repair exonuclease subunit C; yisB (BPUM_0997): Putative nuclease component.
- yhjE. Site: TAGAACACACGTTCTT at -128 (score 4.6). Genes: yhjE (BPUM_0990): Alkaline phosphatase like protein.
